Pathway figure: Essential factors promoting AN biosynthesis
Paper: Molecular Farming in Artemisia annua, a Promising Approach to Improve Anti-malarial Drug Production. Giuseppe Pulice, et al. Front Plant Sci. 2016;7:329. PMC4796020, F4
Possible Homo sapiens genes, matched automatically to the figure's text: TNFSF14

Caption: Essential factors promoting AN biosynthesis. Endogenous and exogenous factors that positively affect AN biosynthesis. Different abiotic factors inducing plant defense, trichome proliferation and, consequently, AN production. Seven transcription factors have been identified so far in the positive regulation of any of the AN pathway enzymes. Plant hormones ABA, GA, JA, and SA also positively affect both trichome proliferation and artemisinin biosynthesis. Dashed, colored arrows indicate TFs that directly regulate hormone biosynthetic pathways.
